Organism: Homo sapiens
Source: CollecTRI2
Regulator class: DNA-binding transcription factor
Content: signed links from curated resources and from text mining of abstracts (ExTRI2); counts in brackets are statements of an increase or a decrease

Repressed targets (2):
- FCGR2B (Fc gamma receptor IIb): ExTRI2 (0 up, 2 down); PMID 11470777
- FCGR3B (Fc gamma receptor IIIb): GOA, SIGNOR (0 up, 4 down); PMID 11470777

Regulator: ZNF140 (zinc finger protein 140)
